# STK24 (serine/threonine kinase 24)

Organism: Homo sapiens
Source: PhosphoSitePlus regulatory sites

Modified sites with a known effect (2):
- T18 phosphorylation: ALNKRRAtLPHPGGS | function: activity, induced | PMID 10644707
- T190 phosphorylation: DTQIKRNtFVGTPFW | domain Pkinase | function: enzymatic activity, induced | process: cell motility, altered | PMID 17046825; 35413286

Protein type: EC 2.7.11.1; KINASE; Kinase, protein; Protein kinase, STE; Protein kinase, Ser/Thr (non-receptor)
UniProt: Q9Y6E0
